Reactions recorded in HMDB (Homo sapiens)

13-(3-hydroxyphenyl)-5-phenyl-4,12,14-trioxapentacyclo[11.7.1.0²,¹¹.0³,⁸.0¹⁵,²⁰]henicosa-2(11),3(8),9,15,17,19-hexaene-6,9,17,19,21-pentol = 3,4,5-trihydroxy-6-{[6,17,19,21-tetrahydroxy-13-(3-hydroxyphenyl)-5-phenyl-4,12,14-trioxapentacyclo[11.7.1.0²,¹¹.0³,⁸.0¹⁵,²⁰]henicosa-2(11),3(8),9,15,17,19-hexaen-9-yl]oxy}oxane-2-carboxylic acid
13-(3-hydroxyphenyl)-5-phenyl-4,12,14-trioxapentacyclo[11.7.1.0²,¹¹.0³,⁸.0¹⁵,²⁰]henicosa-2(11),3(8),9,15,17,19-hexaene-6,9,17,19,21-pentol = 3,4,5-trihydroxy-6-{[6,9,19,21-tetrahydroxy-13-(3-hydroxyphenyl)-5-phenyl-4,12,14-trioxapentacyclo[11.7.1.0²,¹¹.0³,⁸.0¹⁵,²⁰]henicosa-2(11),3(8),9,15,17,19-hexaen-17-yl]oxy}oxane-2-carboxylic acid
13-(3-hydroxyphenyl)-5-phenyl-4,12,14-trioxapentacyclo[11.7.1.0²,¹¹.0³,⁸.0¹⁵,²⁰]henicosa-2(11),3(8),9,15,17,19-hexaene-6,9,17,19,21-pentol = 3,4,5-trihydroxy-6-{[6,9,17,21-tetrahydroxy-13-(3-hydroxyphenyl)-5-phenyl-4,12,14-trioxapentacyclo[11.7.1.0²,¹¹.0³,⁸.0¹⁵,²⁰]henicosa-2(11),3(8),9,15,17,19-hexaen-19-yl]oxy}oxane-2-carboxylic acid
13-(3-hydroxyphenyl)-5-phenyl-4,12,14-trioxapentacyclo[11.7.1.0²,¹¹.0³,⁸.0¹⁵,²⁰]henicosa-2(11),3(8),9,15,17,19-hexaene-6,9,17,19,21-pentol = (3-{6,9,17,19,21-pentahydroxy-5-phenyl-4,12,14-trioxapentacyclo[11.7.1.0²,¹¹.0³,⁸.0¹⁵,²⁰]henicosa-2(11),3(8),9,15,17,19-hexaen-13-yl}phenyl)oxidanesulfonic acid
13-(3-hydroxyphenyl)-5-phenyl-4,12,14-trioxapentacyclo[11.7.1.0²,¹¹.0³,⁸.0¹⁵,²⁰]henicosa-2(11),3(8),9,15,17,19-hexaene-6,9,17,19,21-pentol = [6,9,17,19-tetrahydroxy-13-(3-hydroxyphenyl)-5-phenyl-4,12,14-trioxapentacyclo[11.7.1.0²,¹¹.0³,⁸.0¹⁵,²⁰]henicosa-2(11),3(8),9,15,17,19-hexaen-21-yl]oxidanesulfonic acid
13-(3-hydroxyphenyl)-5-phenyl-4,12,14-trioxapentacyclo[11.7.1.0²,¹¹.0³,⁸.0¹⁵,²⁰]henicosa-2(11),3(8),9,15,17,19-hexaene-6,9,17,19,21-pentol = [9,17,19,21-tetrahydroxy-13-(3-hydroxyphenyl)-5-phenyl-4,12,14-trioxapentacyclo[11.7.1.0²,¹¹.0³,⁸.0¹⁵,²⁰]henicosa-2(11),3(8),9,15,17,19-hexaen-6-yl]oxidanesulfonic acid
5-(3,4-dihydroxyphenyl)-13-phenyl-4,12,14-trioxapentacyclo[11.7.1.0²,¹¹.0³,⁸.0¹⁵,²⁰]henicosa-2(11),3(8),9,15,17,19-hexaene-6,9,17,19,21-pentol = 3,4,5-trihydroxy-6-(2-hydroxy-5-{6,9,17,19,21-pentahydroxy-13-phenyl-4,12,14-trioxapentacyclo[11.7.1.0²,¹¹.0³,⁸.0¹⁵,²⁰]henicosa-2(11),3(8),9,15,17,19-hexaen-5-yl}phenoxy)oxane-2-carboxylic acid
5-(3,4-dihydroxyphenyl)-13-phenyl-4,12,14-trioxapentacyclo[11.7.1.0²,¹¹.0³,⁸.0¹⁵,²⁰]henicosa-2(11),3(8),9,15,17,19-hexaene-6,9,17,19,21-pentol = 6-{[5-(3,4-dihydroxyphenyl)-6,17,19,21-tetrahydroxy-13-phenyl-4,12,14-trioxapentacyclo[11.7.1.0²,¹¹.0³,⁸.0¹⁵,²⁰]henicosa-2(11),3(8),9,15,17,19-hexaen-9-yl]oxy}-3,4,5-trihydroxyoxane-2-carboxylic acid
5-(3,4-dihydroxyphenyl)-13-phenyl-4,12,14-trioxapentacyclo[11.7.1.0²,¹¹.0³,⁸.0¹⁵,²⁰]henicosa-2(11),3(8),9,15,17,19-hexaene-6,9,17,19,21-pentol = 6-{[5-(3,4-dihydroxyphenyl)-6,9,19,21-tetrahydroxy-13-phenyl-4,12,14-trioxapentacyclo[11.7.1.0²,¹¹.0³,⁸.0¹⁵,²⁰]henicosa-2(11),3(8),9,15,17,19-hexaen-17-yl]oxy}-3,4,5-trihydroxyoxane-2-carboxylic acid
5-(3,4-dihydroxyphenyl)-13-phenyl-4,12,14-trioxapentacyclo[11.7.1.0²,¹¹.0³,⁸.0¹⁵,²⁰]henicosa-2(11),3(8),9,15,17,19-hexaene-6,9,17,19,21-pentol = 6-{[5-(3,4-dihydroxyphenyl)-6,9,17,21-tetrahydroxy-13-phenyl-4,12,14-trioxapentacyclo[11.7.1.0²,¹¹.0³,⁸.0¹⁵,²⁰]henicosa-2(11),3(8),9,15,17,19-hexaen-19-yl]oxy}-3,4,5-trihydroxyoxane-2-carboxylic acid
5-(3,4-dihydroxyphenyl)-13-phenyl-4,12,14-trioxapentacyclo[11.7.1.0²,¹¹.0³,⁸.0¹⁵,²⁰]henicosa-2(11),3(8),9,15,17,19-hexaene-6,9,17,19,21-pentol = 3,4,5-trihydroxy-6-(2-hydroxy-4-{6,9,17,19,21-pentahydroxy-13-phenyl-4,12,14-trioxapentacyclo[11.7.1.0²,¹¹.0³,⁸.0¹⁵,²⁰]henicosa-2(11),3(8),9,15,17,19-hexaen-5-yl}phenoxy)oxane-2-carboxylic acid
5-(3,4-dihydroxyphenyl)-13-phenyl-4,12,14-trioxapentacyclo[11.7.1.0²,¹¹.0³,⁸.0¹⁵,²⁰]henicosa-2(11),3(8),9,15,17,19-hexaene-6,9,17,19,21-pentol = (2-hydroxy-5-{6,9,17,19,21-pentahydroxy-13-phenyl-4,12,14-trioxapentacyclo[11.7.1.0²,¹¹.0³,⁸.0¹⁵,²⁰]henicosa-2(11),3(8),9,15,17,19-hexaen-5-yl}phenyl)oxidanesulfonic acid
5-(3,4-dihydroxyphenyl)-13-phenyl-4,12,14-trioxapentacyclo[11.7.1.0²,¹¹.0³,⁸.0¹⁵,²⁰]henicosa-2(11),3(8),9,15,17,19-hexaene-6,9,17,19,21-pentol = [5-(3,4-dihydroxyphenyl)-6,9,17,19-tetrahydroxy-13-phenyl-4,12,14-trioxapentacyclo[11.7.1.0²,¹¹.0³,⁸.0¹⁵,²⁰]henicosa-2(11),3(8),9,15,17,19-hexaen-21-yl]oxidanesulfonic acid
5-(3,4-dihydroxyphenyl)-13-phenyl-4,12,14-trioxapentacyclo[11.7.1.0²,¹¹.0³,⁸.0¹⁵,²⁰]henicosa-2(11),3(8),9,15,17,19-hexaene-6,9,17,19,21-pentol = [5-(3,4-dihydroxyphenyl)-9,17,19,21-tetrahydroxy-13-phenyl-4,12,14-trioxapentacyclo[11.7.1.0²,¹¹.0³,⁸.0¹⁵,²⁰]henicosa-2(11),3(8),9,15,17,19-hexaen-6-yl]oxidanesulfonic acid
5-(3,4-dihydroxyphenyl)-13-phenyl-4,12,14-trioxapentacyclo[11.7.1.0²,¹¹.0³,⁸.0¹⁵,²⁰]henicosa-2(11),3(8),9,15,17,19-hexaene-6,9,17,19,21-pentol = 5-(4-hydroxy-3-methoxyphenyl)-13-phenyl-4,12,14-trioxapentacyclo[11.7.1.0²,¹¹.0³,⁸.0¹⁵,²⁰]henicosa-2(11),3(8),9,15,17,19-hexaene-6,9,17,19,21-pentol
5-(3-hydroxyphenyl)-13-(4-hydroxyphenyl)-4,12,14-trioxapentacyclo[11.7.1.0²,¹¹.0³,⁸.0¹⁵,²⁰]henicosa-2(11),3(8),9,15,17,19-hexaene-6,9,17,19,21-pentol = 3,4,5-trihydroxy-6-{3-[6,9,17,19,21-pentahydroxy-13-(4-hydroxyphenyl)-4,12,14-trioxapentacyclo[11.7.1.0²,¹¹.0³,⁸.0¹⁵,²⁰]henicosa-2(11),3(8),9,15,17,19-hexaen-5-yl]phenoxy}oxane-2-carboxylic acid
5-(3-hydroxyphenyl)-13-(4-hydroxyphenyl)-4,12,14-trioxapentacyclo[11.7.1.0²,¹¹.0³,⁸.0¹⁵,²⁰]henicosa-2(11),3(8),9,15,17,19-hexaene-6,9,17,19,21-pentol = 3,4,5-trihydroxy-6-{[6,17,19,21-tetrahydroxy-5-(3-hydroxyphenyl)-13-(4-hydroxyphenyl)-4,12,14-trioxapentacyclo[11.7.1.0²,¹¹.0³,⁸.0¹⁵,²⁰]henicosa-2(11),3(8),9,15,17,19-hexaen-9-yl]oxy}oxane-2-carboxylic acid
5-(3-hydroxyphenyl)-13-(4-hydroxyphenyl)-4,12,14-trioxapentacyclo[11.7.1.0²,¹¹.0³,⁸.0¹⁵,²⁰]henicosa-2(11),3(8),9,15,17,19-hexaene-6,9,17,19,21-pentol = 3,4,5-trihydroxy-6-{4-[6,9,17,19,21-pentahydroxy-5-(3-hydroxyphenyl)-4,12,14-trioxapentacyclo[11.7.1.0²,¹¹.0³,⁸.0¹⁵,²⁰]henicosa-2(11),3(8),9,15,17,19-hexaen-13-yl]phenoxy}oxane-2-carboxylic acid
5-(3-hydroxyphenyl)-13-(4-hydroxyphenyl)-4,12,14-trioxapentacyclo[11.7.1.0²,¹¹.0³,⁸.0¹⁵,²⁰]henicosa-2(11),3(8),9,15,17,19-hexaene-6,9,17,19,21-pentol = 3,4,5-trihydroxy-6-{[6,9,19,21-tetrahydroxy-5-(3-hydroxyphenyl)-13-(4-hydroxyphenyl)-4,12,14-trioxapentacyclo[11.7.1.0²,¹¹.0³,⁸.0¹⁵,²⁰]henicosa-2(11),3(8),9,15,17,19-hexaen-17-yl]oxy}oxane-2-carboxylic acid
5-(3-hydroxyphenyl)-13-(4-hydroxyphenyl)-4,12,14-trioxapentacyclo[11.7.1.0²,¹¹.0³,⁸.0¹⁵,²⁰]henicosa-2(11),3(8),9,15,17,19-hexaene-6,9,17,19,21-pentol = 3,4,5-trihydroxy-6-{[6,9,17,21-tetrahydroxy-5-(3-hydroxyphenyl)-13-(4-hydroxyphenyl)-4,12,14-trioxapentacyclo[11.7.1.0²,¹¹.0³,⁸.0¹⁵,²⁰]henicosa-2(11),3(8),9,15,17,19-hexaen-19-yl]oxy}oxane-2-carboxylic acid
5-(3-hydroxyphenyl)-13-(4-hydroxyphenyl)-4,12,14-trioxapentacyclo[11.7.1.0²,¹¹.0³,⁸.0¹⁵,²⁰]henicosa-2(11),3(8),9,15,17,19-hexaene-6,9,17,19,21-pentol = {3-[6,9,17,19,21-pentahydroxy-13-(4-hydroxyphenyl)-4,12,14-trioxapentacyclo[11.7.1.0²,¹¹.0³,⁸.0¹⁵,²⁰]henicosa-2(11),3(8),9,15,17,19-hexaen-5-yl]phenyl}oxidanesulfonic acid
5-(3-hydroxyphenyl)-13-(4-hydroxyphenyl)-4,12,14-trioxapentacyclo[11.7.1.0²,¹¹.0³,⁸.0¹⁵,²⁰]henicosa-2(11),3(8),9,15,17,19-hexaene-6,9,17,19,21-pentol = [6,9,17,19-tetrahydroxy-5-(3-hydroxyphenyl)-13-(4-hydroxyphenyl)-4,12,14-trioxapentacyclo[11.7.1.0²,¹¹.0³,⁸.0¹⁵,²⁰]henicosa-2(11),3(8),9,15,17,19-hexaen-21-yl]oxidanesulfonic acid
5-(3-hydroxyphenyl)-13-(4-hydroxyphenyl)-4,12,14-trioxapentacyclo[11.7.1.0²,¹¹.0³,⁸.0¹⁵,²⁰]henicosa-2(11),3(8),9,15,17,19-hexaene-6,9,17,19,21-pentol = [9,17,19,21-tetrahydroxy-5-(3-hydroxyphenyl)-13-(4-hydroxyphenyl)-4,12,14-trioxapentacyclo[11.7.1.0²,¹¹.0³,⁸.0¹⁵,²⁰]henicosa-2(11),3(8),9,15,17,19-hexaen-6-yl]oxidanesulfonic acid
5-(3-hydroxyphenyl)-13-phenyl-4,12,14-trioxapentacyclo[11.7.1.0²,¹¹.0³,⁸.0¹⁵,²⁰]henicosa-2(11),3(8),9,15,17,19-hexaene-6,9,17,19,21-pentol = 3,4,5-trihydroxy-6-(3-{6,9,17,19,21-pentahydroxy-13-phenyl-4,12,14-trioxapentacyclo[11.7.1.0²,¹¹.0³,⁸.0¹⁵,²⁰]henicosa-2(11),3(8),9,15,17,19-hexaen-5-yl}phenoxy)oxane-2-carboxylic acid
5-(3-hydroxyphenyl)-13-phenyl-4,12,14-trioxapentacyclo[11.7.1.0²,¹¹.0³,⁸.0¹⁵,²⁰]henicosa-2(11),3(8),9,15,17,19-hexaene-6,9,17,19,21-pentol = 3,4,5-trihydroxy-6-{[6,17,19,21-tetrahydroxy-5-(3-hydroxyphenyl)-13-phenyl-4,12,14-trioxapentacyclo[11.7.1.0²,¹¹.0³,⁸.0¹⁵,²⁰]henicosa-2(11),3(8),9,15,17,19-hexaen-9-yl]oxy}oxane-2-carboxylic acid
5-(3-hydroxyphenyl)-13-phenyl-4,12,14-trioxapentacyclo[11.7.1.0²,¹¹.0³,⁸.0¹⁵,²⁰]henicosa-2(11),3(8),9,15,17,19-hexaene-6,9,17,19,21-pentol = 3,4,5-trihydroxy-6-{[6,9,19,21-tetrahydroxy-5-(3-hydroxyphenyl)-13-phenyl-4,12,14-trioxapentacyclo[11.7.1.0²,¹¹.0³,⁸.0¹⁵,²⁰]henicosa-2(11),3(8),9,15,17,19-hexaen-17-yl]oxy}oxane-2-carboxylic acid
5-(3-hydroxyphenyl)-13-phenyl-4,12,14-trioxapentacyclo[11.7.1.0²,¹¹.0³,⁸.0¹⁵,²⁰]henicosa-2(11),3(8),9,15,17,19-hexaene-6,9,17,19,21-pentol = 3,4,5-trihydroxy-6-{[6,9,17,21-tetrahydroxy-5-(3-hydroxyphenyl)-13-phenyl-4,12,14-trioxapentacyclo[11.7.1.0²,¹¹.0³,⁸.0¹⁵,²⁰]henicosa-2(11),3(8),9,15,17,19-hexaen-19-yl]oxy}oxane-2-carboxylic acid
5-(3-hydroxyphenyl)-13-phenyl-4,12,14-trioxapentacyclo[11.7.1.0²,¹¹.0³,⁸.0¹⁵,²⁰]henicosa-2(11),3(8),9,15,17,19-hexaene-6,9,17,19,21-pentol = (3-{6,9,17,19,21-pentahydroxy-13-phenyl-4,12,14-trioxapentacyclo[11.7.1.0²,¹¹.0³,⁸.0¹⁵,²⁰]henicosa-2(11),3(8),9,15,17,19-hexaen-5-yl}phenyl)oxidanesulfonic acid
5-(3-hydroxyphenyl)-13-phenyl-4,12,14-trioxapentacyclo[11.7.1.0²,¹¹.0³,⁸.0¹⁵,²⁰]henicosa-2(11),3(8),9,15,17,19-hexaene-6,9,17,19,21-pentol = [6,9,17,19-tetrahydroxy-5-(3-hydroxyphenyl)-13-phenyl-4,12,14-trioxapentacyclo[11.7.1.0²,¹¹.0³,⁸.0¹⁵,²⁰]henicosa-2(11),3(8),9,15,17,19-hexaen-21-yl]oxidanesulfonic acid
5-(3-hydroxyphenyl)-13-phenyl-4,12,14-trioxapentacyclo[11.7.1.0²,¹¹.0³,⁸.0¹⁵,²⁰]henicosa-2(11),3(8),9,15,17,19-hexaene-6,9,17,19,21-pentol = [9,17,19,21-tetrahydroxy-5-(3-hydroxyphenyl)-13-phenyl-4,12,14-trioxapentacyclo[11.7.1.0²,¹¹.0³,⁸.0¹⁵,²⁰]henicosa-2(11),3(8),9,15,17,19-hexaen-6-yl]oxidanesulfonic acid
(2E)-N-[2-(3,4-dihydroxyphenyl)-2-hydroxyethyl]-3-(4-hydroxyphenyl)prop-2-enimidic acid = 3,4,5-trihydroxy-6-[2-hydroxy-5-(1-hydroxy-2-{[(2E)-1-hydroxy-3-(4-hydroxyphenyl)prop-2-en-1-ylidene]amino}ethyl)phenoxy]oxane-2-carboxylic acid
(2E)-N-[2-(3,4-dihydroxyphenyl)-2-hydroxyethyl]-3-(4-hydroxyphenyl)prop-2-enimidic acid = 3,4,5-trihydroxy-6-[2-hydroxy-4-(1-hydroxy-2-{[(2E)-1-hydroxy-3-(4-hydroxyphenyl)prop-2-en-1-ylidene]amino}ethyl)phenoxy]oxane-2-carboxylic acid
(2E)-N-[2-(3,4-dihydroxyphenyl)-2-hydroxyethyl]-3-(4-hydroxyphenyl)prop-2-enimidic acid = 6-{4-[(1E)-2-{[2-(3,4-dihydroxyphenyl)-2-hydroxyethyl]-C-hydroxycarbonimidoyl}eth-1-en-1-yl]phenoxy}-3,4,5-trihydroxyoxane-2-carboxylic acid
(2E)-3-(2,4-dihydroxyphenyl)-N-[2-hydroxy-2-(4-hydroxyphenyl)ethyl]prop-2-enimidic acid = 3,4,5-trihydroxy-6-{5-hydroxy-2-[(1E)-2-{[2-hydroxy-2-(4-hydroxyphenyl)ethyl]-C-hydroxycarbonimidoyl}eth-1-en-1-yl]phenoxy}oxane-2-carboxylic acid
(2E)-3-(2,4-dihydroxyphenyl)-N-[2-hydroxy-2-(4-hydroxyphenyl)ethyl]prop-2-enimidic acid = 3,4,5-trihydroxy-6-{3-hydroxy-4-[(1E)-2-{[2-hydroxy-2-(4-hydroxyphenyl)ethyl]-C-hydroxycarbonimidoyl}eth-1-en-1-yl]phenoxy}oxane-2-carboxylic acid
(2E)-3-(3,4-dihydroxyphenyl)-N-[2-hydroxy-2-(4-hydroxyphenyl)ethyl]prop-2-enimidic acid = 3,4,5-trihydroxy-6-{2-hydroxy-5-[(1E)-2-{[2-hydroxy-2-(4-hydroxyphenyl)ethyl]-C-hydroxycarbonimidoyl}eth-1-en-1-yl]phenoxy}oxane-2-carboxylic acid
(2E)-3-(3,4-dihydroxyphenyl)-N-[2-hydroxy-2-(4-hydroxyphenyl)ethyl]prop-2-enimidic acid = 3,4,5-trihydroxy-6-{2-hydroxy-4-[(1E)-2-{[2-hydroxy-2-(4-hydroxyphenyl)ethyl]-C-hydroxycarbonimidoyl}eth-1-en-1-yl]phenoxy}oxane-2-carboxylic acid
N-[2-hydroxy-2-(4-hydroxyphenyl)ethyl]-3-(4-hydroxyphenyl)oxirane-2-carboximidic acid = 2-amino-4-({1-[(carboxymethyl)-C-hydroxycarbonimidoyl]-2-[(2-hydroxy-2-{[2-hydroxy-2-(4-hydroxyphenyl)ethyl]-C-hydroxycarbonimidoyl}-1-(4-hydroxyphenyl)ethyl)sulfanyl]ethyl}-C-hydroxycarbonimidoyl)butanoic acid
N-[2-hydroxy-2-(4-hydroxyphenyl)ethyl]-3-(4-hydroxyphenyl)oxirane-2-carboximidic acid = 2-amino-4-({1-[(carboxymethyl)-C-hydroxycarbonimidoyl]-2-[(2-hydroxy-1-{[2-hydroxy-2-(4-hydroxyphenyl)ethyl]-C-hydroxycarbonimidoyl}-2-(4-hydroxyphenyl)ethyl)sulfanyl]ethyl}-C-hydroxycarbonimidoyl)butanoic acid
(2E)-N-[2-hydroxy-2-(1-hydroxy-4-oxocyclohexa-2,5-dien-1-yl)ethyl]-3-(4-hydroxyphenyl)prop-2-enimidic acid = 3,4,5-trihydroxy-6-{4-[(1E)-2-{[2-hydroxy-2-(1-hydroxy-4-oxocyclohexa-2,5-dien-1-yl)ethyl]-C-hydroxycarbonimidoyl}eth-1-en-1-yl]phenoxy}oxane-2-carboxylic acid
(2E)-N-[2-hydroxy-2-(4-hydroxyphenyl)ethyl]-3-(1-hydroxy-4-oxocyclohexa-2,5-dien-1-yl)prop-2-enimidic acid = 3,4,5-trihydroxy-6-[4-(1-hydroxy-2-{[(2E)-1-hydroxy-3-(1-hydroxy-4-oxocyclohexa-2,5-dien-1-yl)prop-2-en-1-ylidene]amino}ethyl)phenoxy]oxane-2-carboxylic acid
(2Z)-2-hydroxy-N-[2-hydroxy-2-(4-hydroxyphenyl)ethyl]-3-(4-hydroxyphenyl)prop-2-enimidic acid = 6-[4-(2-{[(2Z)-1,2-dihydroxy-3-(4-hydroxyphenyl)prop-2-en-1-ylidene]amino}-1-hydroxyethyl)phenoxy]-3,4,5-trihydroxyoxane-2-carboxylic acid
(2Z)-2-hydroxy-N-[2-hydroxy-2-(4-hydroxyphenyl)ethyl]-3-(4-hydroxyphenyl)prop-2-enimidic acid = 3,4,5-trihydroxy-6-{4-[(1Z)-2-hydroxy-2-{[2-hydroxy-2-(4-hydroxyphenyl)ethyl]-C-hydroxycarbonimidoyl}eth-1-en-1-yl]phenoxy}oxane-2-carboxylic acid
N-[2-hydroxy-2-(1-hydroxy-4-oxocyclohexa-2,5-dien-1-yl)ethyl]-3-(4-hydroxyphenyl)propanimidic acid = 3,4,5-trihydroxy-6-[4-(2-{[2-hydroxy-2-(1-hydroxy-4-oxocyclohexa-2,5-dien-1-yl)ethyl]-C-hydroxycarbonimidoyl}ethyl)phenoxy]oxane-2-carboxylic acid
N-[2-hydroxy-2-(4-hydroxyphenyl)ethyl]-3-(1-hydroxy-4-oxocyclohexa-2,5-dien-1-yl)propanimidic acid = 3,4,5-trihydroxy-6-[4-(1-hydroxy-2-{[1-hydroxy-3-(1-hydroxy-4-oxocyclohexa-2,5-dien-1-yl)propylidene]amino}ethyl)phenoxy]oxane-2-carboxylic acid
N-[2-hydroxy-2-(4-hydroxyphenyl)ethyl]-3-(4-hydroxy-3-methoxyphenyl)prop-2-enimidic acid = 3,4,5-trihydroxy-6-[4-(2-{[2-hydroxy-2-(4-hydroxyphenyl)ethyl]-C-hydroxycarbonimidoyl}eth-1-en-1-yl)-2-methoxyphenoxy]oxane-2-carboxylic acid
N-[2-hydroxy-2-(4-hydroxyphenyl)ethyl]-3-(4-hydroxy-3-methoxyphenyl)prop-2-enimidic acid = 3,4,5-trihydroxy-6-[4-(1-hydroxy-2-{[1-hydroxy-3-(4-hydroxy-3-methoxyphenyl)prop-2-en-1-ylidene]amino}ethyl)phenoxy]oxane-2-carboxylic acid
3-(3,4-dihydroxy-5-methoxyphenyl)-N-[2-hydroxy-2-(4-hydroxyphenyl)ethyl]prop-2-enimidic acid = 3,4,5-trihydroxy-6-[2-hydroxy-5-(2-{[2-hydroxy-2-(4-hydroxyphenyl)ethyl]-C-hydroxycarbonimidoyl}eth-1-en-1-yl)-3-methoxyphenoxy]oxane-2-carboxylic acid
3-(3,4-dihydroxy-5-methoxyphenyl)-N-[2-hydroxy-2-(4-hydroxyphenyl)ethyl]prop-2-enimidic acid = 3,4,5-trihydroxy-6-[2-hydroxy-4-(2-{[2-hydroxy-2-(4-hydroxyphenyl)ethyl]-C-hydroxycarbonimidoyl}eth-1-en-1-yl)-6-methoxyphenoxy]oxane-2-carboxylic acid
3-(3,4-dihydroxy-5-methoxyphenyl)-N-[2-hydroxy-2-(4-hydroxyphenyl)ethyl]prop-2-enimidic acid = 6-[4-(2-{[3-(3,4-dihydroxy-5-methoxyphenyl)-1-hydroxyprop-2-en-1-ylidene]amino}-1-hydroxyethyl)phenoxy]-3,4,5-trihydroxyoxane-2-carboxylic acid
3-(2,4-dihydroxy-5-methoxyphenyl)-N-[2-hydroxy-2-(4-hydroxyphenyl)ethyl]prop-2-enimidic acid = 3,4,5-trihydroxy-6-[5-hydroxy-2-(2-{[2-hydroxy-2-(4-hydroxyphenyl)ethyl]-C-hydroxycarbonimidoyl}eth-1-en-1-yl)-4-methoxyphenoxy]oxane-2-carboxylic acid
3-(2,4-dihydroxy-5-methoxyphenyl)-N-[2-hydroxy-2-(4-hydroxyphenyl)ethyl]prop-2-enimidic acid = 3,4,5-trihydroxy-6-[5-hydroxy-4-(2-{[2-hydroxy-2-(4-hydroxyphenyl)ethyl]-C-hydroxycarbonimidoyl}eth-1-en-1-yl)-2-methoxyphenoxy]oxane-2-carboxylic acid
3-(2,4-dihydroxy-5-methoxyphenyl)-N-[2-hydroxy-2-(4-hydroxyphenyl)ethyl]prop-2-enimidic acid = 6-[4-(2-{[3-(2,4-dihydroxy-5-methoxyphenyl)-1-hydroxyprop-2-en-1-ylidene]amino}-1-hydroxyethyl)phenoxy]-3,4,5-trihydroxyoxane-2-carboxylic acid
N-[2-(3,4-dihydroxyphenyl)-2-hydroxyethyl]-3-(4-hydroxy-3-methoxyphenyl)prop-2-enimidic acid = 3,4,5-trihydroxy-6-[2-hydroxy-5-(1-hydroxy-2-{[1-hydroxy-3-(4-hydroxy-3-methoxyphenyl)prop-2-en-1-ylidene]amino}ethyl)phenoxy]oxane-2-carboxylic acid
N-[2-(3,4-dihydroxyphenyl)-2-hydroxyethyl]-3-(4-hydroxy-3-methoxyphenyl)prop-2-enimidic acid = 6-[4-(2-{[2-(3,4-dihydroxyphenyl)-2-hydroxyethyl]-C-hydroxycarbonimidoyl}eth-1-en-1-yl)-2-methoxyphenoxy]-3,4,5-trihydroxyoxane-2-carboxylic acid
N-[2-(3,4-dihydroxyphenyl)-2-hydroxyethyl]-3-(4-hydroxy-3-methoxyphenyl)prop-2-enimidic acid = 3,4,5-trihydroxy-6-[2-hydroxy-4-(1-hydroxy-2-{[1-hydroxy-3-(4-hydroxy-3-methoxyphenyl)prop-2-en-1-ylidene]amino}ethyl)phenoxy]oxane-2-carboxylic acid
3-(2,4-dihydroxy-3-methoxyphenyl)-N-[2-hydroxy-2-(4-hydroxyphenyl)ethyl]prop-2-enimidic acid = 3,4,5-trihydroxy-6-[3-hydroxy-6-(2-{[2-hydroxy-2-(4-hydroxyphenyl)ethyl]-C-hydroxycarbonimidoyl}eth-1-en-1-yl)-2-methoxyphenoxy]oxane-2-carboxylic acid
3-(2,4-dihydroxy-3-methoxyphenyl)-N-[2-hydroxy-2-(4-hydroxyphenyl)ethyl]prop-2-enimidic acid = 3,4,5-trihydroxy-6-[3-hydroxy-4-(2-{[2-hydroxy-2-(4-hydroxyphenyl)ethyl]-C-hydroxycarbonimidoyl}eth-1-en-1-yl)-2-methoxyphenoxy]oxane-2-carboxylic acid
3-(2,4-dihydroxy-3-methoxyphenyl)-N-[2-hydroxy-2-(4-hydroxyphenyl)ethyl]prop-2-enimidic acid = 6-[4-(2-{[3-(2,4-dihydroxy-3-methoxyphenyl)-1-hydroxyprop-2-en-1-ylidene]amino}-1-hydroxyethyl)phenoxy]-3,4,5-trihydroxyoxane-2-carboxylic acid
N-[2-hydroxy-2-(4-hydroxyphenyl)ethyl]-3-(4-hydroxy-3-methoxyphenyl)oxirane-2-carboximidic acid = 3,4,5-trihydroxy-6-[4-(3-{[2-hydroxy-2-(4-hydroxyphenyl)ethyl]-C-hydroxycarbonimidoyl}oxiran-2-yl)-2-methoxyphenoxy]oxane-2-carboxylic acid